Pathway figure: Death receptor pathway of apoptosis
Paper: Targeting apoptotic caspases in cancer. Ashley Boice, et al. Biochim Biophys Acta Mol Cell Res. ;1867(6):118688-118688. PMC7155770, F4
Possible Homo sapiens genes, matched automatically to the figure's text: FADD, BID, RIPK1, RIPK3, TRAF2, MLKL, RELB, TRADD, SHARPIN

Caption: At the plasma membrane, the ligands CD95L, TNF-related apoptosis-inducing ligand (TRAIL), and tumor necrosis factor α (TNFα) induce multimerization and activation of the death receptors CD95, TRAIL R1/R2, and TNFR1 respectively leading to death-inducing signaling complex (DISC) assembly. The CD95 or TRAILR1/R2 DISC leads to caspase-8 induced proximity via fas-associated protein with death domain (FADD)binding the intracellular death domain (DD) of the receptor and the death effector domain (DED) of caspase-8. Caspase-8 activates the downstream caspases directly or indirectly through BID cleavage and mitochondrial outer membrane permeabilization (MOMP). TNFR1 recruits receptor-interacting serine/threonine-protein kinase 1 (RIPK1), TNFR1-associated death domain protein (TRADD), TNF receptor associated factor 2 (TRAF2), cellular inhibitor of apoptosis protein 1/2 (cIAP1/2), and linear ubiquitin assembly complex (LUBAC), comprised of HOIL1-interacting protein (HOIP), heme-oxidized IRP2 ubiquitin ligase 1 (HOIL1), and SHANK Associated RH Domain Interactor (Sharpin). LUBAC adds linear ubiquitin chains (Ub) to RIPK1 and NF-kappa-B essential modulator (NEMO)to recruit the inhibitor of nuclear factor kappa-B kinase (IKK)complex to activate nuclear factor kappa-light-chain-enhancer of activated B cells (NFκB) (p50/p65). cIAP1/2 induce NIK degradation to inhibit non-canonical NFκB (RelB/p50). In the absence of cIAP1/2, TRADD/RIPK1/TRAF2 disassociates from the plasma membrane and recruits FADD and caspase-8 (Complex IIa) to induce apoptosis. In the absence of caspase-8, RIPK1 forms a complex with RIPK3 (Complex IIb). RIPK3 induces phosphorylation of mixed lineage kinase domain like pseudokinase (MLKL), resulting in necroptosis. Cellular-FLICE inhibitory protein long or short (c-FLIPL/s) can form heterodimers with caspase-8. At high concentrations c-FLIPL and c-FLIPs inhibit caspase-8 activation. c-FLIPL interaction with caspase-8 within complex IIa destabilizes the complex IIb, promoting survival. For simplicity, c-FLIPs is shown in the DISC and c-FLIPL is shown in complex IIa but the isoforms can interact with both complexes.
